Organism: Homo sapiens
Source: CORUM
Purification: anti tag coimmunoprecipitation
Reference: PMID 12700765

Subunits (17):
- CBX4 (chromobox 4): E3 SUMO-protein ligase CBX4
- CDYL (chromodomain Y like): Chromodomain Y-like protein
- CTBP1 (C-terminal binding protein 1): C-terminal-binding protein 1
- CTBP2 (C-terminal binding protein 2): C-terminal-binding protein 2
- EHMT1 (euchromatic histone lysine methyltransferase 1): Histone-lysine N-methyltransferase EHMT1
- EHMT2 (euchromatic histone lysine methyltransferase 2): Histone-lysine N-methyltransferase EHMT2
- HDAC1 (histone deacetylase 1): Histone deacetylase 1
- HDAC2 (histone deacetylase 2): Histone deacetylase 2
- KDM1A (lysine demethylase 1A): Lysine-specific histone demethylase 1A
- LCOR (ligand dependent nuclear receptor corepressor): Ligand-dependent corepressor
- RCOR1 (REST corepressor 1): REST corepressor 1
- RCOR3 (REST corepressor 3): REST corepressor 3
- RREB1 (ras responsive element binding protein 1): Ras-responsive element-binding protein 1
- ZEB1 (zinc finger E-box binding homeobox 1): Zinc finger E-box-binding homeobox 1
- ZEB2 (zinc finger E-box binding homeobox 2): Zinc finger E-box-binding homeobox 2
- ZNF217 (zinc finger protein 217): Zinc finger protein 217
- ZNF516 (zinc finger protein 516): Zinc finger protein 516

Complex: CtBP complex
Functions: DNA binding; nucleus; DNA topological change; histone demethylase activity; negative regulation of DNA-templated transcription; chromosome organization
Disease: CtBP is implicated in tumorigenesis.
